S-adenosyl-L-methionine biosynthesis in Mannheimia succiniciproducens (strain KCTC 0769BP / MBEL55E)

Class: Amino-acid biosynthesis

Sub-pathway: S-adenosyl-L-methionine from L-methionine
Step 1 of 1: S-adenosylmethionine synthase, gene metK (MS0669), UniProt Q65UT4, EC 2.5.1.6
  L-methionine + ATP + H2O = S-adenosyl-L-methionine + phosphate + diphosphate [RHEA:21080]
  Cofactors: Mg(2+), K(+)
  Location: Cytoplasm
  Function: Catalyzes the formation of S-adenosylmethionine (AdoMet) from methionine and ATP. The overall synthetic reaction is composed of two sequential steps, AdoMet formation and the subsequent tripolyphosphate hydrolysis which occurs prior to release of AdoMet from the enzyme.
  Evidence for the pathway: by sequence model
